Pathway: L-valine biosynthesis
Organism: Akkermansia muciniphila (strain ATCC BAA-835 / DSM 22959 / JCM 33894 / BCRC 81048 / CCUG 64013 / CIP 107961 / Muc)

Class: Amino-acid biosynthesis

Sub-pathway: L-valine from pyruvate
Step 2 of 4: Ketol-acid reductoisomerase (NADP(+)), gene ilvC (Amuc_1178), UniProt B2URB8, EC 1.1.1.86
  (2R)-2,3-dihydroxy-3-methylbutanoate + NADP(+) = (2S)-2-acetolactate + NADPH + H(+) [RHEA:22068]
  (2R,3R)-2,3-dihydroxy-3-methylpentanoate + NADP(+) = (S)-2-ethyl-2-hydroxy-3-oxobutanoate + NADPH + H(+) [RHEA:13493]
  Cofactors: Mg(2+)
  Evidence for the pathway: by sequence model
Step 3 of 4: Dihydroxy-acid dehydratase, gene ilvD (Amuc_1111), UniProt B2UR52, EC 4.2.1.9
  (2R)-2,3-dihydroxy-3-methylbutanoate => 3-methyl-2-oxobutanoate + H2O [RHEA:24809]
  (2R,3R)-2,3-dihydroxy-3-methylpentanoate => (S)-3-methyl-2-oxopentanoate + H2O [RHEA:27694]
  Cofactors: [2Fe-2S] cluster, Mg(2+)
  Function: Functions in the biosynthesis of branched-chain amino acids. Catalyzes the dehydration of (2R,3R)-2,3-dihydroxy-3-methylpentanoate (2,3-dihydroxy-3-methylvalerate) into 2-oxo-3-methylpentanoate (2-oxo-3-methylvalerate) and of (2R)-2,3-dihydroxy-3-methylbutanoate (2,3-dihydroxyisovalerate) into 2-oxo-3-methylbutanoate (2-oxoisovalerate), the penultimate precursor to L-isoleucine and L-valine, respectively.
  Evidence for the pathway: by sequence model
